RHEA:62836: N-acetyl-alpha-neuraminosyl-(2->3)-beta-D-galactosyl-(1->4)-N-acetyl-beta-D-glucosamine + GDP-beta-L-fucose = N-acetyl-alpha-neuraminosyl-(2->3)-beta-D-galactosyl-(1->4)-[alpha-L-fucosyl-(1->3)]-N-acetyl-beta-D-glucosamine + GDP + H(+)

Left side:
- N-acetyl-alpha-neuraminosyl-(2->3)-beta-D-galactosyl-(1->4)-N-acetyl-beta-D-glucosamine [N-acetyl-α-neuraminosyl-(2→3)-β-D-galactosyl-(1→4)-N-acetyl-β-D-glucosamine(1−)]: CHEBI:145937; formula C25H41N2O19, charge -1; SMILES CC(=O)N[C@H]1[C@H]([C@H](O)[C@H](O)CO)O[C@@](O[C@H]2[C@@H](O)[C@@H](CO)O[C@@H](O[C@H]3[C@H](O)[C@@H](NC(C)=O)C(O)O[C@@H]3CO)[C@@H]2O)(C(=O)[O-])C[C@@H]1O
- GDP-beta-L-fucose [GDP-β-L-fucose(2−)]: CHEBI:57273; formula C16H23N5O15P2, charge -2; SMILES C[C@@H]1O[C@H](OP(=O)([O-])OP(=O)([O-])OC[C@H]2O[C@@H](n3cnc4c(=O)[nH]c(N)nc43)[C@H](O)[C@@H]2O)[C@@H](O)[C@H](O)[C@@H]1O
Right side:
- N-acetyl-alpha-neuraminosyl-(2->3)-beta-D-galactosyl-(1->4)-[alpha-L-fucosyl-(1->3)]-N-acetyl-beta-D-glucosamine [N-acetyl-α-neuraminosyl-(2→3)-β-D-galactosyl-(1→4)-[α-L-fucosyl-(1→3)]-N-acetyl-β-D-glucosamine(1−)]: CHEBI:145938; formula C31H51N2O23, charge -1; SMILES CC(=O)N[C@H]1[C@H]([C@H](O)[C@H](O)CO)O[C@@](O[C@H]2[C@@H](O)[C@@H](CO)O[C@@H](O[C@H]3[C@H](O[C@@H]4O[C@@H](C)[C@@H](O)[C@@H](O)[C@@H]4O)[C@@H](NC(C)=O)C(O)O[C@@H]3CO)[C@@H]2O)(C(=O)[O-])C[C@@H]1O
- GDP [GDP(3−)]: CHEBI:58189; formula C10H12N5O11P2, charge -3; SMILES Nc1nc2c(ncn2[C@@H]2O[C@H](COP(=O)([O-])OP(=O)([O-])[O-])[C@@H](O)[C@H]2O)c(=O)[nH]1
- H(+) [hydron]: CHEBI:15378; formula H, charge 1; SMILES [H+]
Reaction SMILES (left to right): [H][C@@]1([C@H](O)[C@H](O)CO)O[C@@](O[C@H]2[C@@H](O)[C@@H](CO)O[C@@H](O[C@H]3[C@H](O)[C@@H](NC(C)=O)C(O)O[C@@H]3CO)[C@@H]2O)(C(=O)[O-])C[C@H](O)[C@H]1NC(C)=O.C[C@@H]1O[C@H](OP(=O)([O-])OP(=O)([O-])OC[C@H]2O[C@@H](N3/C=N\C4=C3N=C(N)NC4=O)[C@H](O)[C@@H]2O)[C@@H](O)[C@H](O)[C@@H]1O>>[H][C@@]1([C@H](O)[C@H](O)CO)O[C@@](O[C@H]2[C@@H](O)[C@@H](CO)O[C@@H](O[C@H]3[C@H](O[C@@H]4O[C@@H](C)[C@@H](O)[C@@H](O)[C@@H]4O)[C@@H](NC(C)=O)C(O)O[C@@H]3CO)[C@@H]2O)(C(=O)[O-])C[C@H](O)[C@H]1NC(C)=O.NC1=NC2=C(N=CN2[C@@H]2O[C@H](COP(=O)([O-])OP(=O)([O-])[O-])[C@@H](O)[C@H]2O)C(=O)N1.[H+]
Status: approved, chemically balanced.

Enzymes curated in Swiss-Prot (9 proteins, 5 organisms):
- Homo sapiens (Human): FUT6, 4-galactosyl-N-acetylglucosaminide 3-alpha-L-fucosyltransferase FUT6 (P51993; physiological direction left-to-right; experimental; PMID:10728707, PMID:1339443, PMID:1520296, PMID:7650030, PMID:9363434, PMID:9451035); FUT5, 4-galactosyl-N-acetylglucosaminide 3-alpha-L-fucosyltransferase FUT5 (Q11128; physiological direction left-to-right; experimental; PMID:1740457, PMID:7721776, PMID:9737989)
- Gorilla gorilla gorilla (Western lowland gorilla): FUT6, 4-galactosyl-N-acetylglucosaminide 3-alpha-L-fucosyltransferase FUT6 (Q8HYJ6; physiological direction left-to-right; by similarity); FUT5, 4-galactosyl-N-acetylglucosaminide 3-alpha-L-fucosyltransferase FUT5 (Q8HYJ7; physiological direction left-to-right; by similarity)
- Hylobates lar (Lar gibbon) (White-handed gibbon): FUT5, 4-galactosyl-N-acetylglucosaminide 3-alpha-L-fucosyltransferase FUT5 (Q8HYJ3; physiological direction left-to-right; by similarity)
- Pan troglodytes (Chimpanzee): FUT5, 4-galactosyl-N-acetylglucosaminide 3-alpha-L-fucosyltransferase FUT5 (P56433; physiological direction left-to-right; by similarity); FUT6, 4-galactosyl-N-acetylglucosaminide 3-alpha-L-fucosyltransferase FUT6 (P56434; physiological direction left-to-right; by similarity)
- Pongo pygmaeus (Bornean orangutan): FUT5, 4-galactosyl-N-acetylglucosaminide 3-alpha-L-fucosyltransferase FUT5 (Q8HYJ4; physiological direction left-to-right; by similarity); FUT6, 4-galactosyl-N-acetylglucosaminide 3-alpha-L-fucosyltransferase FUT6 (Q9GKU6; physiological direction left-to-right; by similarity)

Literature: PMID:7721776
